Organism: Homo sapiens
Source: CORUM
Cell line: in vitro
Purification: cosedimentation
Reference: PMID 7753822

Subunits (2):
- P4HA1 (prolyl 4-hydroxylase subunit alpha 1): Prolyl 4-hydroxylase subunit alpha-1; 2 copies
- P4HB (prolyl 4-hydroxylase subunit beta): Protein disulfide-isomerase; 2 copies

Complex: Prolyl 4-hydroxylase (alpha(I)-type)
Prolyl 4-hydroxylase (EC 1.14.11.2) catalyzes the formation of 4-hydroxyproline in collagens and related proteins.
Functions: protein binding; endoplasmic reticulum; protein methylation; protein hydroxylation
